CYREN: pathway-derived functional interactions
Reactome functional interaction network. Organism: Homo sapiens.

- CYREN is acted on by [expression control] RAD21.